Bile acid synthesis
Bile Acid Biology, Pathophysiology, and Therapeutics. John Y.L. Chiang, et al. Clin Liver Dis (Hoboken). 2020 Mar;15(3):91-94. PMC7128030, F1

Bile acid synthesis. Bile acids are synthesized from cholesterol in the liver. A total of 17 enzymes located in the cytosol, endoplasmic reticulum, mitochondria, and peroxisomes of hepatocytes are involved in bile acid synthesis. The classic pathway is initiated by the rate‐limiting enzyme, CYP7A1, to synthesize the two primary bile acids in humans, CA and CDCA. CYP8B1 is required for CA synthesis, and mitochondrial CYP27A1 catalyzes a steroid side‐chain oxidation. The alternative pathway is initiated by CYP27A1, followed by CYP7B1. A common precursor of CA and CDCA, C4, is used as a serum marker for bile acid synthesis rate. After synthesis, bile acids are conjugated to the amino acids taurine or glycine for biliary secretion. In the distal ileum and colon, gut bacterial BSH deconjugates the conjugated bile acids, and bacterial 7α‐dehydroxylase removes the 7α‐hydroxyl group to convert CA and CDCA to the secondary bile acids DCA and LCA, respectively. The classic pathway is the major pathway for daily synthesis of about 80% of the bile acids in humans, whereas the alternative pathway synthesizes about 20%. Most bile acids (~95%) are reabsorbed in the ileum and transported via portal blood to the liver to inhibit bile acid synthesis. A small amount of bile acids (~5%) lost in feces is replenished by de novo synthesis.

Text mining of the figure suggests these Homo sapiens genes: CYP27A1, CYP7A1, CYP7B1, CYP8B1
